References for The Biomimetic Photoresponsive Ion-transporting Metal-Organic Nanopore (BPI-MONP) Family (TC 1.D.186)
============================================================

Jiang, Y., W. Ma, Y. Qiao, Y. Xue, J. Lu, J. Gao, N. Liu, F. Wu, P. Yu, L. Jiang, and L. Mao. (2020). Metal-Organic Framework Membrane Nanopores as Biomimetic Photoresponsive Ion Channels and Photodriven Ion Pumps. Angew Chem Int Ed Engl 59: 12795-12799.